ENTPD8 (Homo sapiens): relations recorded in Recon X
Pathway Commons derived these pairs by rule from the database's reactions. Any PMIDs belong to those reactions, and may not test the pair.

ENTPD8 catalyses a step that follows the step catalysed by ACAA1 [PMID 3081514, 3597357, 4062874, 10502673]; ACAA2 [PMID 3081514, 3597357, 4062874, 7592562, 7649996, 7775433 and 11 more]; ACAD10 [PMID 2565344, 3081514]; ACAD11 [PMID 2565344, 3081514]; ACAD8 [PMID 2565344, 3081514]; ACAD9 [PMID 2565344, 3081514]; ACADM [PMID 2565344, 3081514]; ACADS [PMID 2565344, 3081514]; ACADSB [PMID 2565344, 3081514]; ACAT1 [PMID 676035, 7592562]; ACOT2 [PMID 7592562, 9153233, 10092594, 10578051, 10817395, 10944470 and 5 more]; ACOT7 [PMID 7592562, 9153233, 10092594, 10578051, 10817395, 10944470 and 5 more]; ACSL1 [PMID 7592562, 9784915, 10479480, 10675551, 11707336]; ACSL3 [PMID 7592562, 9784915, 10479480, 10675551, 11707336]; ACSL4 [PMID 7592562, 9784915, 10479480, 10675551, 11707336]; ACSL5 [PMID 7592562, 9784915, 10479480, 10675551, 11707336]; ADH1A [PMID 31912, 237878, 4380255, 4436331, 7592562, 8460164 and 4 more]; ADH1B [PMID 31912, 237878, 4380255, 4436331, 7592562, 8460164 and 4 more]; ADH1C [PMID 31912, 237878, 4380255, 4436331, 7592562, 8460164 and 4 more]; ADH4 [PMID 31912, 237878, 4380255, 4436331, 7592562, 8460164 and 4 more]; ADH5 [PMID 31912, 237878, 4380255, 4436331, 7592562, 8460164 and 4 more]; ADH6 [PMID 31912, 237878, 4380255, 4436331, 7592562, 8460164 and 4 more]; ADH7 [PMID 31912, 237878, 4380255, 4436331, 7592562, 8460164 and 4 more]; AGXT2 [PMID 7592562, 9038835, 9783918, 15240345]; ALDH1A3 [PMID 11923312, 11994049, 13163064, 15893380].
ENTPD8 catalyses a step that follows the step catalysed by ALDH1B1 [PMID 3081514, 10453733, 11047755]; ALDH2 [PMID 3081514, 10453733, 11047755]; ALDH3A1 [PMID 11923312, 11994049, 13163064, 15893380]; ALDH3A2 [PMID 3081514, 10453733, 11047755]; ALDH3B1 [PMID 11923312, 11994049, 13163064, 15893380]; ALDH3B2 [PMID 11923312, 11994049, 13163064, 15893380]; ALDH7A1 [PMID 3081514, 10453733, 11047755]; ALDH9A1 [PMID 3081514, 10453733, 11047755]; AMT [PMID 7592562, 15355973]; AOC1 [PMID 8920635, 9653080, 10389141, 15035803, 15230339]; AOC2 [PMID 8920635, 9653080, 10389141, 15035803, 15230339]; AOC3 [PMID 8920635, 9653080, 10389141, 15035803, 15230339]; AUH [PMID 3081514, 7558027, 9073515]; BCKDHB [PMID 2699399, 7592562, 9665099]; CFAP410 [PMID 340460, 2115809, 2923620, 3081514, 3338458, 8401296 and 6 more]; COQ3 [PMID 1965190, 3081514, 7380842, 10777520, 11051212]; CPT2 [PMID 7592562]; CRAT [PMID 3759988, 7592562, 11257506]; CS [PMID 7592562, 9933076, 16006620]; DBI [PMID 3081514, 8001684, 11859412, 16908521, 20511713]; DHODH [PMID 3081514, 9693067, 10727948]; DLD [PMID 1542694, 3081514, 7592562, 15355973]; DLST [PMID 1542694, 3081514, 7592562]; ECHDC2 [PMID 3081514, 7558027, 9073515]; ECHS1 [PMID 3081514, 7558027, 7592562, 8188708, 9073515, 11580916].
ENTPD8 catalyses a step that follows the step catalysed by ENPP1 [PMID 1121274, 1679347, 3194209, 6378901, 7592562, 8241273]; ENTPD1 [PMID 7592562, 11923312, 11994049, 13163064, 15893380]; ENTPD3 [PMID 7592562, 11923312, 11994049, 13163064, 15893380]; ESD [PMID 31912, 237878, 4380255, 4436331, 8460164, 8981046 and 3 more]; ETFDH [PMID 3081514, 10444348, 12049629]; ETNPPL [PMID 7592562, 9038835, 9783918, 15240345]; GCAT [PMID 7592562, 10712613]; GCDH [PMID 3081514]; GCSH [PMID 7592562, 15355973]; GLDC [PMID 7592562, 15355973]; GLYAT [PMID 657530, 3707752, 7592562, 10079066, 10903396, 11406611]; GPX2 [PMID 31912, 237878, 4380255, 8981046, 9621574, 10781871 and 4 more]; GPX4 [PMID 31912, 237878, 4380255, 8981046, 9621574, 10781871 and 4 more]; GSS [PMID 31912, 237878, 4380255, 8981046, 9621574, 10781871 and 1 more]; HADHB [PMID 3081514, 3597357, 4062874, 7558027, 7592562, 7649996 and 13 more]; HAGH [PMID 31912, 237878, 4380255, 8550579, 8981046, 9621574 and 3 more]; HMGCS2 [PMID 7592562, 7893153]; LEFTY1 [PMID 3081514, 3597357, 9214289]; MAOA [PMID 8920635, 9653080, 10389141, 15035803, 15230339]; MAOB [PMID 8920635, 9653080, 10389141, 15035803, 15230339]; MARK1 [PMID 340460, 2115809, 2923620, 3081514, 3338458, 8401296 and 6 more]; MCAT [PMID 7592562, 12882974]; MCCC1 [PMID 7059658, 7592562]; MCCC2 [PMID 7059658, 7592562]; MECR [PMID 31912, 237878, 4380255, 8981046, 9621574, 9639574 and 4 more].
ENTPD8 catalyses a step that follows the step catalysed by MMUT [PMID 7592562, 8990001]; MYO5B [PMID 3081514, 3597357, 4062874, 10502673]; NAGS [PMID 7126172, 7592562, 8898873, 12459178, 12594532]; NDUFA1 [PMID 3081514, 7180843, 19185523, 19185524]; NDUFA10 [PMID 3081514, 7180843, 19185523, 19185524]; NDUFA11 [PMID 3081514, 7180843, 19185523, 19185524]; NDUFA12 [PMID 3081514, 7180843, 19185523, 19185524]; NDUFA13 [PMID 3081514, 7180843, 19185523, 19185524]; NDUFA2 [PMID 3081514, 7180843, 19185523, 19185524]; NDUFA3 [PMID 3081514, 7180843, 19185523, 19185524]; NDUFA4 [PMID 3081514, 7180843, 19185523, 19185524]; NDUFA5 [PMID 3081514, 7180843, 19185523, 19185524]; NDUFA6 [PMID 3081514, 7180843, 19185523, 19185524]; NDUFA7 [PMID 3081514, 7180843, 19185523, 19185524]; NDUFA8 [PMID 3081514, 7180843, 19185523, 19185524]; NDUFA9 [PMID 3081514, 7180843, 19185523, 19185524]; NDUFAB1 [PMID 3081514, 7180843, 19185523, 19185524]; NDUFB1 [PMID 3081514, 7180843, 19185523, 19185524]; NDUFB10 [PMID 3081514, 7180843, 19185523, 19185524]; NDUFB2 [PMID 3081514, 7180843, 19185523, 19185524]; NDUFB3 [PMID 3081514, 7180843, 19185523, 19185524]; NDUFB4 [PMID 3081514, 7180843, 19185523, 19185524]; NDUFB5 [PMID 3081514, 7180843, 19185523, 19185524]; NDUFB6 [PMID 3081514, 7180843, 19185523, 19185524]; NDUFB7 [PMID 3081514, 7180843, 19185523, 19185524].
ENTPD8 catalyses a step that follows the step catalysed by NDUFB8 [PMID 3081514, 7180843, 19185523, 19185524]; NDUFB9 [PMID 3081514, 7180843, 19185523, 19185524]; NDUFC1 [PMID 3081514, 7180843, 19185523, 19185524]; NDUFC2 [PMID 3081514, 7180843, 19185523, 19185524]; NDUFS1 [PMID 3081514, 7180843, 19185523, 19185524]; NDUFS2 [PMID 3081514, 7180843, 19185523, 19185524]; NDUFS3 [PMID 3081514, 7180843, 19185523, 19185524]; NDUFS4 [PMID 3081514, 7180843, 19185523, 19185524]; NDUFS5 [PMID 3081514, 7180843, 19185523, 19185524]; NDUFS6 [PMID 3081514, 7180843, 19185523, 19185524]; NDUFS7 [PMID 3081514, 7180843, 19185523, 19185524]; NDUFS8 [PMID 3081514, 7180843, 19185523, 19185524]; NDUFV1 [PMID 3081514, 7180843, 19185523, 19185524]; NDUFV2 [PMID 3081514, 7180843, 19185523, 19185524]; NDUFV3 [PMID 3081514, 7180843, 19185523, 19185524]; NME1 [PMID 31912, 237878, 1968061, 3511062, 4380255, 8981046 and 4 more]; NME1-NME2 [PMID 31912, 237878, 1968061, 3511062, 4380255, 8981046 and 3 more]; NME2 [PMID 31912, 237878, 1968061, 3511062, 4380255, 8981046 and 4 more]; NME3 [PMID 31912, 237878, 1968061, 3511062, 4380255, 8981046 and 3 more]; NME4 [PMID 31912, 237878, 1968061, 3511062, 4380255, 8981046 and 4 more]; NME5 [PMID 31912, 237878, 1968061, 3511062, 4380255, 8981046 and 3 more]; NME6 [PMID 31912, 237878, 1968061, 3511062, 4380255, 8981046 and 3 more]; NME7 [PMID 31912, 237878, 1968061, 3511062, 4380255, 8981046 and 3 more]; OGDH [PMID 1542694, 3081514, 7592562]; OXCT1 [PMID 7592562, 10964512, 11756565].
ENTPD8 catalyses a step that follows the step catalysed by OXCT2 [PMID 7592562, 10964512, 11756565]; PANK1 [PMID 1121274, 1679347, 3194209, 6378901, 7592562, 8241273]; PANK2 [PMID 1121274, 1679347, 3194209, 6378901, 7592562, 8241273]; PANK3 [PMID 1121274, 1679347, 3194209, 6378901, 7592562, 8241273]; PANK4 [PMID 1121274, 1679347, 3194209, 6378901, 7592562, 8241273]; PDHX [PMID 1542694, 3081514, 7592562]; PECR [PMID 31912, 237878, 4380255, 8981046, 9621574, 9639574 and 4 more]; PFKL [PMID 340460, 2115809, 2923620, 3081514, 3338458, 8401296 and 6 more]; PFKM [PMID 340460, 2115809, 2923620, 3081514, 3338458, 8401296 and 6 more]; PFKP [PMID 340460, 2115809, 2923620, 3081514, 3338458, 8401296 and 6 more]; PIPOX [PMID 7592562, 10444331]; PKLR [PMID 31912, 237878, 1968061, 3126495, 3511062, 4380255 and 4 more]; PKM [PMID 31912, 237878, 1854723, 1968061, 3511062, 4380255 and 4 more]; PYCR1 [PMID 3081514, 3597357, 9214289]; PYCR2 [PMID 3081514, 3597357, 9214289]; PYCR3 [PMID 3081514, 3597357, 9214289]; RRM1 [PMID 7592562]; RRM2 [PMID 7592562]; RRM2B [PMID 7592562]; SARDH [PMID 7592562, 10444331]; SCD [PMID 7592562, 8076640, 9620315]; SCD5 [PMID 7592562, 8076640, 9620315]; SCP2 [PMID 7592562, 10706581]; SDS [PMID 34392, 6151837, 7592562, 7696329, 11322891, 12545200 and 1 more]; SHMT2 [PMID 627563, 7592562, 8505317, 8611185, 9038835].
ENTPD8 catalyses a step that follows the step catalysed by SLC25A10 [PMID 4441366, 12763039, 14598172, 16475804, 17459792]; SLC25A16 [PMID 7592562, 14598172]; SLC7A9 [PMID 31912, 237878, 4380255, 8981046, 9621574, 10781871 and 4 more]; SPR [PMID 1735445, 1988962, 2355017, 6361812, 7592562, 7892212]; SUCLA2 [PMID 7592562, 9765291, 13783048]; SUCLG1 [PMID 7592562, 9765291, 13783048]; SUCLG2 [PMID 7592562, 9765291, 13783048]; TST [PMID 1953758, 9070219, 12763039, 16475804, 17459792]; TUBA8 [PMID 7592562, 8188708, 11580916]; TUSC3 [PMID 3081514, 7180843, 19185523, 19185524]; VNN1 [PMID 3081514, 10453733, 11047755]; VNN2 [PMID 3081514, 10453733, 11047755]; VNN3P [PMID 3081514, 10453733, 11047755].
ENTPD8 catalyses a step that precedes the step catalysed by ACAA1 [PMID 3081514, 3597357, 4062874, 10502673]; ACAA2 [PMID 3081514, 3597357, 4062874, 7592562, 7649996, 7775433 and 17 more]; ACADM [PMID 2565344, 3035565, 7592562, 9819701, 11923312, 11994049 and 4 more]; ACADS [PMID 2565344, 3035565, 7592562, 11923312, 11994049, 13163064 and 3 more]; ACADVL [PMID 7592562, 11923312, 11994049, 13163064, 15893380, 20195903 and 1 more]; ACAT1 [PMID 676035, 7592562, 11923312, 11994049, 13163064, 15893380]; ACOT2 [PMID 7592562, 9153233, 10092594, 10578051, 10817395, 10944470 and 9 more]; ACOT7 [PMID 7592562, 9153233, 10092594, 10578051, 10817395, 10944470 and 9 more]; ACSL1 [PMID 7592562, 9784915, 10479480, 10675551, 11707336, 11923312 and 3 more]; ACSL3 [PMID 7592562, 9784915, 10479480, 10675551, 11707336, 11923312 and 3 more]; ACSL4 [PMID 7592562, 9784915, 10479480, 10675551, 11707336, 11923312 and 3 more]; ACSL5 [PMID 7592562, 9784915, 10479480, 10675551, 11707336, 11923312 and 3 more]; ACSM1 [PMID 3297476, 7592562, 11470804, 11923312, 11994049, 13163064 and 1 more]; ACSS1 [PMID 4326157, 7592562, 11150295, 11923312, 11994049, 13163064 and 1 more]; ADH1A [PMID 31912, 237878, 4380255, 4436331, 7592562, 8460164 and 8 more]; ADH1B [PMID 31912, 237878, 4380255, 4436331, 7592562, 8460164 and 8 more]; ADH1C [PMID 31912, 237878, 4380255, 4436331, 7592562, 8460164 and 8 more]; ADH4 [PMID 31912, 237878, 4380255, 4436331, 7592562, 8460164 and 8 more]; ADH5 [PMID 31912, 237878, 4380255, 4436331, 7592562, 8460164 and 8 more]; ADH6 [PMID 31912, 237878, 4380255, 4436331, 7592562, 8460164 and 8 more]; ADH7 [PMID 31912, 237878, 4380255, 4436331, 7592562, 8460164 and 8 more]; ALAS1 [PMID 2263504, 7592562]; ALAS2 [PMID 2263504, 7592562]; ALDH1B1 [PMID 3081514, 10453733, 11047755]; ALDH2 [PMID 3081514, 10453733, 11047755].
ENTPD8 catalyses a step that precedes the step catalysed by ALDH3A2 [PMID 3081514, 10453733, 11047755]; ALDH6A1 [PMID 1527093, 6418146, 7592562, 10947204, 11923312, 11994049 and 2 more]; ALDH7A1 [PMID 3081514, 10453733, 11047755]; ALDH9A1 [PMID 3081514, 10453733, 11047755]; AMT [PMID 7592562, 15355973]; AUH [PMID 3081514, 7558027, 9073515]; BCKDHA [PMID 1429740, 2914958, 7592562, 9665099, 11013238, 11923312 and 6 more]; BCKDHB [PMID 1429740, 2699399, 2914958, 7592562, 9665099, 11013238 and 7 more]; CAT [PMID 1657986, 3755525, 12763039, 16475804, 17459792]; CFAP410 [PMID 340460, 2115809, 2923620, 3081514, 3338458, 8401296 and 6 more]; CPT2 [PMID 1528846, 1988962, 7592562, 11274214, 11923312, 11994049 and 2 more]; CRAT [PMID 3759988, 7592562, 11257506, 11923312, 11994049, 13163064 and 1 more]; DBI [PMID 3081514, 8001684, 11859412, 16908521, 20511713]; DBT [PMID 1429740, 2914958, 7592562, 11923312, 11994049, 13163064 and 1 more]; DHODH [PMID 3081514, 9693067, 10727948]; DLD [PMID 1429740, 1542694, 2914958, 7592562, 9665099, 11013238 and 10 more]; DLST [PMID 1542694, 7592562, 11923312, 11994049, 13163064, 15893380]; ECHDC2 [PMID 3081514, 7558027, 9073515]; ECHS1 [PMID 3081514, 7558027, 7592562, 9073515, 11923312, 11994049 and 4 more]; ENPP1 [PMID 1121274, 1679347, 3194209, 6378901, 7592562, 8241273 and 4 more]; ENTPD1 [PMID 7592562, 11923312, 11994049, 13163064, 15893380]; ENTPD3 [PMID 7592562, 11923312, 11994049, 13163064, 15893380]; ESD [PMID 31912, 237878, 4380255, 4436331, 8460164, 8981046 and 3 more]; ETFDH [PMID 3081514, 10444348, 12049629]; GCAT [PMID 2263504, 7592562, 10712613, 11923312, 11994049, 13163064 and 1 more].
ENTPD8 catalyses a step that precedes the step catalysed by GCDH [PMID 3081514]; GCSH [PMID 7592562, 15355973]; GGT1 [PMID 31912, 237878, 4380255, 8981046, 9621574, 10781871 and 2 more]; GLDC [PMID 7592562, 15355973]; GLO1 [PMID 31912, 237878, 4380255, 7684374, 8449929, 8981046 and 3 more]; GLYAT [PMID 657530, 3707752, 7592562, 10079066, 10903396, 11406611 and 4 more]; GMPS [PMID 4073493, 7592562, 11923312, 11994049, 13163064, 15893380]; GPX2 [PMID 31912, 237878, 4380255, 8981046, 9621574, 10781871 and 4 more]; GPX4 [PMID 31912, 237878, 4380255, 8981046, 9621574, 10781871 and 8 more]; HADH [PMID 7592562, 11923312, 11994049, 13163064, 15893380, 20195903 and 1 more]; HADHB [PMID 3081514, 3597357, 4062874, 7558027, 7592562, 7649996 and 19 more]; LEFTY1 [PMID 3081514, 3597357, 9214289]; MARK1 [PMID 340460, 2115809, 2923620, 3081514, 3338458, 8401296 and 6 more]; MCAT [PMID 7592562, 11923312, 11994049, 12882974, 13163064, 15893380]; MCCC1 [PMID 7059658, 7592562, 11923312, 11994049, 13163064, 15893380]; MCCC2 [PMID 7059658, 7592562, 11923312, 11994049, 13163064, 15893380]; MECR [PMID 31912, 237878, 4380255, 8981046, 9621574, 9639574 and 4 more]; MMUT [PMID 7592562, 8990001]; MYO5B [PMID 3081514, 3597357, 4062874, 10502673]; NAGS [PMID 7126172, 7592562, 8898873, 11923312, 11994049, 12459178 and 3 more]; NDUFA1 [PMID 3081514, 7180843, 19185523, 19185524]; NDUFA10 [PMID 3081514, 7180843, 19185523, 19185524]; NDUFA11 [PMID 3081514, 7180843, 19185523, 19185524]; NDUFA12 [PMID 3081514, 7180843, 19185523, 19185524]; NDUFA13 [PMID 3081514, 7180843, 19185523, 19185524].
ENTPD8 catalyses a step that precedes the step catalysed by NDUFA2 [PMID 3081514, 7180843, 19185523, 19185524]; NDUFA3 [PMID 3081514, 7180843, 19185523, 19185524]; NDUFA4 [PMID 3081514, 7180843, 19185523, 19185524]; NDUFA5 [PMID 3081514, 7180843, 19185523, 19185524]; NDUFA6 [PMID 3081514, 7180843, 19185523, 19185524]; NDUFA7 [PMID 3081514, 7180843, 19185523, 19185524]; NDUFA8 [PMID 3081514, 7180843, 19185523, 19185524]; NDUFA9 [PMID 3081514, 7180843, 19185523, 19185524]; NDUFAB1 [PMID 3081514, 7180843, 19185523, 19185524]; NDUFB1 [PMID 3081514, 7180843, 19185523, 19185524]; NDUFB10 [PMID 3081514, 7180843, 19185523, 19185524]; NDUFB2 [PMID 3081514, 7180843, 19185523, 19185524]; NDUFB3 [PMID 3081514, 7180843, 19185523, 19185524]; NDUFB4 [PMID 3081514, 7180843, 19185523, 19185524]; NDUFB5 [PMID 3081514, 7180843, 19185523, 19185524]; NDUFB6 [PMID 3081514, 7180843, 19185523, 19185524]; NDUFB7 [PMID 3081514, 7180843, 19185523, 19185524]; NDUFB8 [PMID 3081514, 7180843, 19185523, 19185524]; NDUFB9 [PMID 3081514, 7180843, 19185523, 19185524]; NDUFC1 [PMID 3081514, 7180843, 19185523, 19185524]; NDUFC2 [PMID 3081514, 7180843, 19185523, 19185524]; NDUFS1 [PMID 3081514, 7180843, 19185523, 19185524]; NDUFS2 [PMID 3081514, 7180843, 19185523, 19185524]; NDUFS3 [PMID 3081514, 7180843, 19185523, 19185524]; NDUFS4 [PMID 3081514, 7180843, 19185523, 19185524].
ENTPD8 catalyses a step that precedes the step catalysed by NDUFS5 [PMID 3081514, 7180843, 19185523, 19185524]; NDUFS6 [PMID 3081514, 7180843, 19185523, 19185524]; NDUFS7 [PMID 3081514, 7180843, 19185523, 19185524]; NDUFS8 [PMID 3081514, 7180843, 19185523, 19185524]; NDUFV1 [PMID 3081514, 7180843, 19185523, 19185524]; NDUFV2 [PMID 3081514, 7180843, 19185523, 19185524]; NDUFV3 [PMID 3081514, 7180843, 19185523, 19185524]; NME1 [PMID 31912, 237878, 1968061, 3511062, 4380255, 8981046 and 3 more]; NME1-NME2 [PMID 31912, 237878, 1968061, 3511062, 4380255, 8981046 and 3 more]; NME2 [PMID 31912, 237878, 1968061, 3511062, 4380255, 8981046 and 3 more]; NME3 [PMID 31912, 237878, 1968061, 3511062, 4380255, 8981046 and 3 more]; NME4 [PMID 31912, 237878, 1968061, 3511062, 4380255, 8981046 and 3 more]; NME5 [PMID 31912, 237878, 1968061, 3511062, 4380255, 8981046 and 3 more]; NME6 [PMID 31912, 237878, 1968061, 3511062, 4380255, 8981046 and 3 more]; NME7 [PMID 31912, 237878, 1968061, 3511062, 4380255, 8981046 and 3 more]; OGDH [PMID 1542694, 7592562, 11923312, 11994049, 13163064, 15893380]; OXCT1 [PMID 7592562, 10964512, 11756565]; OXCT2 [PMID 7592562, 10964512, 11756565]; PANK1 [PMID 1121274, 1679347, 3194209, 6378901, 7592562, 8241273 and 4 more]; PANK2 [PMID 1121274, 1679347, 3194209, 6378901, 7592562, 8241273 and 4 more]; PANK3 [PMID 1121274, 1679347, 3194209, 6378901, 7592562, 8241273 and 4 more]; PANK4 [PMID 1121274, 1679347, 3194209, 6378901, 7592562, 8241273 and 4 more]; PDHA1 [PMID 7592562, 11923312, 11994049, 12372595, 13163064, 15893380 and 1 more]; PDHA2 [PMID 7592562, 11923312, 11994049, 12372595, 13163064, 15893380 and 1 more]; PDHB [PMID 7592562, 11923312, 11994049, 12372595, 13163064, 15893380 and 1 more].
ENTPD8 catalyses a step that precedes the step catalysed by PDHX [PMID 1542694, 7592562, 11923312, 11994049, 12372595, 13163064 and 2 more]; PECR [PMID 31912, 237878, 4380255, 8981046, 9621574, 9639574 and 4 more]; PFKL [PMID 340460, 2115809, 2923620, 3081514, 3338458, 8401296 and 6 more]; PFKM [PMID 340460, 2115809, 2923620, 3081514, 3338458, 8401296 and 6 more]; PFKP [PMID 340460, 2115809, 2923620, 3081514, 3338458, 8401296 and 6 more]; PKLR [PMID 31912, 237878, 1968061, 3511062, 4380255, 8981046 and 3 more]; PKM [PMID 31912, 237878, 1968061, 3511062, 4380255, 8981046 and 3 more]; PRDX3 [PMID 12427732, 12763039, 16475804, 17459792]; PYCR1 [PMID 3081514, 3597357, 9214289]; PYCR2 [PMID 3081514, 3597357, 9214289]; PYCR3 [PMID 3081514, 3597357, 9214289]; RRM1 [PMID 7592562]; RRM2 [PMID 7592562]; RRM2B [PMID 7592562]; SCD [PMID 7592562, 8076640, 9620315, 11923312, 11994049, 13163064 and 1 more]; SCD5 [PMID 7592562, 8076640, 9620315, 11923312, 11994049, 13163064 and 1 more]; SCP2 [PMID 7592562, 10706581, 11923312, 11994049, 13163064, 15893380]; SHMT2 [PMID 7592562, 8505317, 8611185, 9038835]; SLC25A10 [PMID 4441366, 12763039, 14598172, 16475804, 17459792]; SLC25A16 [PMID 7592562, 11923312, 11994049, 13163064, 14598172, 15893380]; SLC7A9 [PMID 31912, 237878, 4380255, 8981046, 9621574, 10781871 and 4 more]; SPR [PMID 1735445, 1988962, 2355017, 6361812, 7592562, 7892212 and 4 more]; SUCLA2 [PMID 7592562, 9765291, 11923312, 11994049, 13163064, 13783048 and 1 more]; SUCLG1 [PMID 7592562, 9765291, 11923312, 11994049, 13163064, 13783048 and 1 more]; SUCLG2 [PMID 7592562, 9765291, 11923312, 11994049, 13163064, 13783048 and 1 more].
ENTPD8 catalyses a step that precedes the step catalysed by TUSC3 [PMID 3081514, 7180843, 19185523, 19185524]; UROD [PMID 4424886, 4441366, 5099217, 8329439, 10585886, 12763039 and 3 more]; VNN1 [PMID 3081514, 10453733, 11047755]; VNN2 [PMID 3081514, 10453733, 11047755]; VNN3P [PMID 3081514, 10453733, 11047755].
ENTPD8 controls consumption of 2-amino-3-oxoadipic acid [PMID 7592562]; 3'-dephospho-CoA(2-) [PMID 11923312, 11994049, 13163064, 15893380]; coenzyme A(4-) [PMID 7592562]; coenzyme Q10 [PMID 3081514]; crotonoyl-CoA(4-) [PMID 3081514]; glutaryl-CoA(5-) [PMID 3081514]; glutathionate(1-) [PMID 31912, 237878, 4380255, 8981046, 9621574, 10781871 and 1 more]; glutathione disulfide(2-) [PMID 31912, 237878, 4380255, 8981046, 9621574, 10781871 and 1 more]; glycine [PMID 7592562]; hydrogensulfite [PMID 12763039, 16475804, 17459792]; phenylacetaldehyde [PMID 15230339]; phenylacetate [PMID 15230339]; succinyl-CoA(5-) [PMID 7592562]; ubiquinol-10 [PMID 3081514].
ENTPD8 controls production of 2-amino-3-oxoadipic acid [PMID 7592562]; coenzyme A(4-) [PMID 7592562, 11923312, 11994049, 13163064, 15893380]; coenzyme Q10 [PMID 3081514]; crotonoyl-CoA(4-) [PMID 3081514]; glutaryl-CoA(5-) [PMID 3081514]; glutathionate(1-) [PMID 31912, 237878, 4380255, 8981046, 9621574, 10781871 and 1 more]; glutathione disulfide(2-) [PMID 31912, 237878, 4380255, 8981046, 9621574, 10781871 and 1 more]; glycine [PMID 7592562]; hydrogen peroxide [PMID 12763039, 16475804, 17459792]; phenylacetaldehyde [PMID 15230339]; phenylacetate [PMID 15230339]; succinyl-CoA(5-) [PMID 7592562]; sulfate [PMID 12763039, 16475804, 17459792]; ubiquinol-10 [PMID 3081514].